Curated chemical-gene interactions, Comparative Toxicogenomics Database
Organism: Rattus norvegicus

Interactions in context:
- [COL2A1 protein co-treated with Freund's Adjuvant] results in increased abundance of the compound (PMID 24709313)
- [Ro 61-8048 results in decreased activity of KMO protein] which results in increased abundance of the compound (PMID 30151725)

Effects on cell and tissue processes:
- the compound analog inhibits the reaction [Elapid Venoms results in increased apoptotic process], in Brain, Neurons, Cells, Cultured (PMID 23370290)
- Baclofen affects the reaction [the compound results in increased inhibitory postsynaptic potential], in Supraoptic Nucleus, Neurons (PMID 9497428)
- CGP 35348 inhibits the reaction [Baclofen affects the reaction [the compound results in increased inhibitory postsynaptic potential]], in Supraoptic Nucleus, Neurons (PMID 9497428)
- the compound results in increased inhibitory postsynaptic potential, in Supraoptic Nucleus, Neurons (PMID 9497428)
- [colistinmethanesulfonic acid affects kynurenic acid metabolic process] which results in increased abundance of the compound, in Kidney (PMID 35189178)
- [daidzein affects kynurenic acid metabolic process] which results in decreased abundance of the compound, in Plasma (PMID 39954026)
- [Dronabinol results in increased kynurenic acid metabolic process] which results in decreased abundance of the compound, in Nucleus Accumbens (PMID 30151725)
- [Indomethacin affects kynurenic acid metabolic process] which results in decreased abundance of the compound, in Urine (PMID 36868495)
- [Indomethacin affects kynurenic acid metabolic process] which results in increased abundance of the compound, in Kidney (PMID 36868495)
- Rimonabant inhibits the reaction [[Dronabinol results in increased kynurenic acid metabolic process] which results in decreased abundance of the compound], in Nucleus Accumbens (PMID 30151725)
- [acetosulfame affects metabolic process] which results in decreased abundance of the compound, in Feces (PMID 35588986)
- the compound inhibits the reaction [(3R)-((2,3-dihydro-5-methyl-3-((4-morpholinyl)methyl)pyrrolo-(1,2,3-de)-1,4-benzoxazin-6-yl)(1-naphthalenyl))methanone results in increased positive regulation of glutamate secretion], in Cerebral Cortex, Astrocytes, Cells, Cultured (PMID 30151725)
- the compound inhibits the reaction [Dronabinol results in increased positive regulation of glutamate secretion], in Cerebral Cortex, Astrocytes, Cells, Cultured (PMID 30151725)

Compound: Kynurenic Acid (MeSH D007736)
